MNXR199248: 3-carboxymethyl-3-hydroxy-acyl-[acyl-carrier protein] hydro-lyase

Reaction: 4-Carboxy-3-alkylbut-2-enoyl-[acyl-carrier protein] + H2O = 3-Carboxymethyl-3-hydroxy-acyl-[acp]
Mass and charge balanced.
Compounds:
- 4-Carboxy-3-alkylbut-2-enoyl-[acyl-carrier protein] (MNXM1562552; keggC:C22835), C5H4O3S*2, charge 0, SMILES [*]SC(=O)/C=C(\[*])CC(=O)O
- H2O (WATER; mnx:WATER), H2O, charge 0, SMILES [H]O[H]
- 3-Carboxymethyl-3-hydroxy-acyl-[acp] (MNXM1562554; keggC:C22847), C5H6O4S*2, charge 0, SMILES [*]SC(=O)CC([*])(O)CC(=O)O
EC numbers: 4.2.1.181 (3-carboxymethyl-3-hydroxy-acyl-[ACP] dehydratase)

The same reaction in each source database:
- KEGG R13242 (3-carboxymethyl-3-hydroxy-acyl-[acyl-carrier protein] hydro-lyase): 3-Carboxymethyl-3-hydroxy-acyl-[acp] <=> 4-Carboxy-3-alkylbut-2-enoyl-[acyl-carrier protein] + H2O
